Organism: Homo sapiens

Steps (the source gives no order):

Step 1. SERPING1 variant is not secreted
Failed reaction: it does not take place, and no products form. Normal inputs: Non-secretable SERPING1 variants
Location: endoplasmic reticulum lumen
C1-esterase inhibitor (serpin G1, C1-INH, SERPING1) is a 105 kDa protease inhibitor which belongs to the serine protease inhibitor (serpin) super family of structurally similar but functionally diverse proteins that use a conformational change to inhibit target enzymes (Silverman GA et al. 2001; Gettins PG 2002; Law RH et al. 2006; Khan MS et al. 2011). SERPING1 inhibits the proteases of the complement system, C1r, C1s and MASP2 by forming stable and enzymatically inactive complexes (Arlaud GJ et al. 1979, Sim RB et al. 1979). Besides complement regulation, SERPING1 controls vascular permeability by inactivating factor XIa (FXIa), FXIIa and plasma kallikrein, the proteases of the contact system involved in bradykinin generation (Schreiber AD et al. 1973; Ravindran S et al. 2004; Kaplan AP & Joseph K 2016). Serpins, including SERPING1, are conformationally labile and many of the disease-linked variants of serpins result in misfolding or in formation of pathogenic, inactive polymers (Law RH et al. 2006; Khan MS et al. 2011; Haslund D ET AL. 2019). Defective SERPING1 (C1 inhibitor deficiency) results in excessive enzyme activity and is linked to hereditary angioedema (HAE), an autosomal dominant disease characterized by recurrent episodes of localized edema of the skin or of the mucosa of the gastrointestinal tract or upper airway (Carugati A et al. 2001; Suffritti C et al. 2014: Zuraw BL & Christiansen SC 2016; Kaplan AP & Joseph K 2016). The edema formation is primarily caused by a transient increased bradykinin release and increased permeability at the level of the postcapillary venule due to uncontrolled activation of the coagulation factor XII (FXII)-dependent kallikrein kinin system (Bossi F et al. 2009; Kaplan AP 2010; Suffritti C et al. 2014: Zuraw BL & Christiansen SC 2016). Although activation of complement does not produce a vasoactive peptide that could be considered to be pathogenic in HAE, the absence of functional SERPING1 causes uncontrolled C1 complex activity with breakdown of C4 and C2 components of complement, which are the natural substrates of C1s. Thus 95 percent of patients with HAE have a low C4 level which allows for rapid diagnosis of HAE caused by defective SERPING1 even if a family history of swelling is not present (Kaplan AP & Joseph K 2016). Based on the relative levels of functional and antigenic SERPING1 (C1-INH), two types of HAE with SERPING1deficiency have traditionally been described. In type I (± 85% of HAE patients with SERPING1deficiency), defective expression of one allele results in low antigenic and functional levels of C1 inhibitor protein. It has been suggested that in patients with type I HAE the disease-linked variants of SERPING1 may cause reduced plasma levels of functional SERPING1 by negatively affecting synthesis, intracellular transport, or secretion of the normal SERPING1(C1-INH) protein (Kramer J et al. 1993; Verpy E et al. 1993; Ernst SC et al. 1996; Haslund D et al. 2019). Further, in a subset of patients with type I HAE, defective SERPING1 variants interacted with wildtype (wt) SERPING1 in a dominant-negative manner and formed intracellular SERPING1 aggregates (Haslund D et al. 2019). These aggregates lead to a reduction in the levels of secreted functional SERPING1. Importantly, in patient-derived fibroblasts, the administration of wild-type SERPING1 gene was able to restore the levels of secreted SERPING1 (C1-INH) protein, suggesting that dominant-negative disease mechanisms can be overcome by gene supplementation (Haslund D et al. 2019). In type II (±15% of HAE patients), levels of functional SERPING1 protein are low, but SERPING1 antigen levels are normal because of the presence of a dysfunctional variant. This classification has however been challenged by observations of intermediary HAE types, that can arise, when a small amount of dysfunctional SERPING1 is present in the blood stream (Eldering E et al. 1995; Verpy E et al. 1995; Madsen DE et al. 2014).
This Reactome event describes defective cellular secretion of SERPING1 variants expressed from alleles identified mostly in patients with HAE type I.
Where:
  Non-secretable SERPING1 variants = any of SERPING1 G184R, SERPING1 T189N, SERPING1 P476L, SERPING1 V473M, SERPING1 G184_P228del, SERPING1 S280_P282del, SERPING1 F236S, SERPING1 L177P, SERPING1 V288E, SERPING1 S170P, SERPING1 N291H, SERPING1 R400C, SERPING1 P489R, SERPING1 G184E, SERPING1 Q474*, SERPING1 R494*, SERPING1 P498R, SERPING1 Y496*, SERPING1 G493E, SERPING1 Q484*, SERPING1 W482*, SERPING1 M1L, SERPING1 S36Ffs*21, SERPING1 F225*, SERPING1 Q338*, SERPING1 G345R, SERPING1 I196N, SERPING1 S318*, SERPING1 L481P, SERPING1 L481R
  SERPING1 G184_P228del: with Deletion of residues 184 to 228
  SERPING1 S280_P282del: with Deletion of residues 280 to 282
  SERPING1 M1L: with Deletion of residues 1 to 52
  SERPING1 S36Ffs*21: with Replacement of residues 36 to 57
PMID: 24552232, 26248961, 15583734, 7814636, 11435447, 4703226, 29753808, 27459852, 22312466, 760802, 25369003, 8683145, 8172558, 12475206, 761607, 29343682, 11532278, 8450054, 16737556, 27273087, 14635117, 7852321, 8755917, 30398465, 19796797

Step 2. SERPING1 variant does not bind factor XIIa
Failed reaction: it does not take place, and no products form. Normal inputs: FXIIa + HAE type 2-causing SERPING1 variants
Location: extracellular region
Factor XIIa directly converts prekallikrein to kallikrein, which circulates as a 1:1 molar complex with high molecular weight kininogen (HK). Cleavage of HK by kallikrein generates a pro-inflammatory peptide bradykinin. Bradykinin formed in the contact system acts through the G-protein–coupled bradykinin B2 receptor on the surface of endothelial cells and causes increased vascular permeability and vasodilation resulting in edema formation (Zuraw BL & Christiansen SC 2016). Under physiological conditions activated factor XIIa binds to plasma protease C1-esterase inhibitor (C1-INH or SERPING1) forming a stable and enzymatically inactive complex (Bock et al. 1986). SERPING1 (C1-INH) also binds to the active site of plasma kallikrein blocking the ability of plasma kallikrein to cleave HK and to activate factor XII (Schreiber AD et al. 1973). Defective SERPING1 causes dysregulation of the plasma kallikrein-kinin-system with overproduction of bradykinin due to uninhibited effects of activated factor XIIa and plasma kallikrein. SERPING1 deficiency is linked to the pathogenesis of hereditary angioedema (HAE), an autosomal dominant disorder that manifests as recurrent episodes of swelling involving the face, tongue, extremities, gastrointestinal tract, genitalia, and upper airways (Loules G et al. 2018; De Maat S et al. 2018). HAE has been divided into 3 types, 2 of which are attributable to mutant SERPING1 gene. In type I (± 85% of HAE patients with SERPING1 deficiency), mutations are located on any exon in the SERPING1 gene leading to low antigenic and functional levels of SERPING1 due to defective expression of one allele. The type I HAE-linked variants of SERPING1 are thought to negatively affect synthesis, intracellular transport or secretion of the normal SERPING1 (Kramer J et al. 1993; Verpy E et al. 1993; Ernst SC et al. 1996; Haslund D et al. 2019). In a subset of patients with type I HAE, defective SERPING1 variants interact with wildtype (wt) SERPING1 in a dominant-negative manner and form intracellular SERPING1 aggregates leading to a reduction in the plasma levels of wt SERPING1 (Haslund D et al. 2019). Importantly, in patient-derived fibroblasts, the administration of wt SERPING1 gene was able to restore the levels of secreted SERPING1 (C1-INH) protein, suggesting that dominant-negative disease mechanisms can be overcome by gene supplementation (Haslund D et al. 2019). Further, administration of plasma-derived SERPING1 increased plasma levels of physiologically relevant functional SERPING1 in patients with HAE (Martinez-Saguer I et al. 2014; Riedl MA et al. 2016; Zuraw BL et al. 2015). In type II HAE (±15% of HAE patients), characterized by normal or elevated levels of dysfunctional SERPING1 (C1-INH) protein, mutations are mostly located in exon 8 of the SERPING1 gene (Verpy E et al. 1995). Exon 8 encodes the reactive center loop (RCL) and the hinge region of SERPING1 which have an important role in protein function (Verpy E et al. 1995). This classification of HAE types has however been challenged by observations of intermediate HAE types, that can arise when a small amount of dysfunctional SERPING1 is present in the blood stream (Eldering E et al. 1995; Verpy E et al. 1995; Madsen DE et al. 2014).
SERPING1 belongs to the serine protease inhibitor (serpin) superfamily of structurally similar but functionally diverse proteins that use a conformational change to inhibit target enzymes (Silverman GA et al. 2001; Gettins PG 2002; Law RH et al. 2006). Serpins are globular proteins with a conserved structure of 7- 9 α-helices and 3 β-pleated sheets and a protruding reactive center loop (RCL) (Silverman GA et al. 2001; Gettins PG 2002; Law RH et al. 2006; Sanrattana W et al. 2019). In native serpins, the RCL, located outside the tertiary core of the serpin, forms a flexible stretch of approximately 20 amino acids, which provides structural flexibility in a solvent-exposed environment. They act on their target proteases by means of a suicide-substrate mechanism involving the cleavage of the RCL and its insertion into β-sheet A (Gettins PG 2002; Pan S et al. 2011; Khan MS et al. 2011). As a result, conformational changes take place in the serpins that ultimately trap and inactivate the targeted protease (Gettins PG 2002; Pan S et al. 2011; Khan MS et al. 2011; Sanrattana W et al. 2019). Serpins are conformationally labile and many of the disease-linked mutations of serpins result in misfolding or in pathogenic, inactive polymers (Law RH et al. 2006).
The Reactome event describes failed interaction between SERPING1 variants and factor XIIa as the result of point mutations in or near RCL of SERPING1, for example at residues Arg466 or Ala458. The set of SERPING1 variants also includes a SERPING1 variant with deletion of Lys273 which results in acquisition of an N-glycosylation site leading to dysfunctional protein. The variants annotated in this event were identified in patients with type II HAE.
Where:
  FXIIa = complex of F12(373-615), F12
  HAE type 2-causing SERPING1 variants = any of SERPING1 R466C, SERPING1 R466H, SERPING1 R466L, SERPING1 R466S, SERPING1 A458T, SERPING1 A458V, SERPING1 P498S, SERPING1 I462S, SERPING1 A456E, SERPING1 T467P, SERPING1 G493R, SERPING1 D84_T138del, SERPING1 L273del
  SERPING1 D84_T138del: with Deletion of residues 84 to 138
  SERPING1 L273del: with Deletion of residues 273 to 273
PMID: 24552232, 2563376, 8798678, 7814636, 11435447, 4703226, 21683246, 24266596, 30809526, 1451784, 22312466, 26016741, 12773530, 8683145, 8172558, 12475206, 8529136, 2365061, 8450054, 2026621, 16737556, 2296585, 29920929, 27931305, 30398465
Follows, from another pathway: FXII activation

Step 3. SERPING1 variant does not bind kallikrein
Failed reaction: it does not take place, and no products form. Normal inputs: HAE type 2-causing SERPING1 variants + Plasma kallikrein
Location: extracellular region
Prekallikrein circulates as a 1:1 molar complex with high molecular weight kininogen (HK). Factor XIIa directly converts prekallikrein to kallikrein, and cleavage of HK by kallikrein generates a pro-inflammatory peptide bradykinin. Bradykinin formed in the contact system acts through the G-protein–coupled bradykinin B2 receptor on the surface of endothelial cells and causes increased vascular permeability and vasodilation resulting in edema formation (Zuraw BL & Christiansen SC 2016). Under physiological conditions kallikrein binds to plasma protease C1-esterase inhibitor (C1-INH or SERPING1) forming a stable and enzymatically inactive complex. SERPING1 blocks the ability of kallikrein to cleave HK and to activate factor XII (Schreiber AD et al. 1973). SERPING1 (C1-INH) also binds and inhibits factor XIIa (Bock et al. 1986). Defective SERPING1 causes dysregulation of the plasma kallikrein-kinin-system with overproduction of bradykinin due to uninhibited effects of activated factor XIIa and plasma kallikrein. SERPING1 deficiency is linked to the pathogenesis of hereditary angioedema (HAE), an autosomal dominant disorder that manifests as recurrent episodes of swelling involving the face, tongue, extremities, gastrointestinal tract, genitalia, and upper airways (Loules G et al. 2018; De Maat S et al. 2018). HAE has been divided into 3 types, 2 of which are attributable to mutant SERPING1 gene. In type I (± 85% of HAE patients with SERPING1 deficiency), mutations are located on any exon in the SERPING1 gene leading to low antigenic and functional levels of SERPING1 due to defective expression of one allele. The type I HAE-linked variants of SERPING1 are thought to negatively affect synthesis, intracellular transport or secretion of the normal SERPING1 (Kramer J et al. 1993; Verpy E et al. 1993; Ernst SC et al. 1996; Haslund D et al. 2019). In a subset of patients with type I HAE, defective SERPING1 variants interacted with wildtype (wt) SERPING1 in a dominant-negative manner and formed intracellular SERPING1 aggregates leading to a reduction in the plasma levels of wt SERPING1 (Haslund D et al. 2019). Importantly, in patient-derived fibroblasts, the administration of wt SERPING1 gene was able to restore the levels of secreted SERPING1 (C1-INH) protein, suggesting that dominant-negative disease mechanisms can be overcome by gene supplementation (Haslund D et al. 2019). Further, administration of plasma-derived SERPING1 increased plasma levels of physiologically relevant functional SERPING1 in patients with HAE (Martinez-Saguer I et al. 2014; Riedl MA et al. 2016; Zuraw BL et al. 2015). In type II HAE (±15% of HAE patients), characterized by normal or elevated levels of dysfunctional SERPING1 (C1-INH) protein, mutations are mostly located in exon 8 of the SERPING1 gene (Verpy E et al. 1995). Exon 8 encodes the reactive center loop (RCL) and the hinge region of SERPING1 which have an important role in protein function (Verpy E et al. 1995). This classification of HAE types has however been challenged by observations of intermediary HAE types, that can arise, when small amounts of dysfunctional SERPING1 is present in the blood stream (Eldering E et al. 1995; Verpy E et al. 1995; Madsen DE et al. 2014).
SERPING1 belongs to the serine protease inhibitor (serpin) super family of structurally similar but functionally diverse proteins that use a conformational change to inhibit target enzymes (Silverman GA et al. 2001; Gettins PG 2002; Law RH et al. 2006). Serpins are globular proteins with a conserved structure of 7- 9 α-helices and 3 β-pleated sheets and a protruding reactive center loop (RCL) (Silverman GA et al. 2001; Gettins PG 2002; Law RH et al. 2006; Sanrattana W et al. 2019). In native serpins, the RCL, located outside the tertiary core of the serpin, forms a flexible stretch of approximately 20 amino acids, which provides structural flexibility in a solvent-exposed environment. They act on their target proteases by means of a suicide-substrate mechanism involving the cleavage of the RCL and its insertion into β-sheet A (Gettins PG 2002; Pan S et al. 2011; Khan MS et al. 2011). As a result, conformational changes take place in the serpins that ultimately trap and inactivate the targeted protease (Gettins PG 2002; Pan S et al. 2011; Khan MS et al. 2011; Sanrattana W et al. 2019). Serpins are conformationally labile and many of the disease-linked mutations of serpins result in misfolding or in pathogenic, inactive polymers (Law RH et al. 2006).
The Reactome event describes failed interaction between SERPING1 variants and kallikrein as the result of point mutations in or near RCL of SERPING1, for example at residues Arg466 or Ala458. The set of SERPING1 variants also includes a SERPING1 variant with deletion of Lys273 which results in acquisition of an N-glycosylation site leading to dysfunctional protein. The mutations annotated in this event were identified in patients with type II HAE.
Where:
  Plasma kallikrein = complex of KLKB1(20-390), KLKB1(391-638)
PMID: 24552232, 2563376, 8798678, 7814636, 11435447, 4703226, 21683246, 24266596, 30809526, 1451784, 22312466, 26016741, 12773530, 8683145, 8172558, 12475206, 8529136, 2365061, 8450054, 2026621, 16737556, 2296585, 29920929, 27931305, 30398465
Follows, from another pathway: kallikrein:kininogen:cell surface receptor -> kallikrein + cleaved kininogen:cell surface receptor + bradykinin

Participating genes (3): F12, KLKB1, SERPING1

These steps make up the pathway: Defective SERPING1 causes hereditary angioedema
Reactome R-HSA-9657689

Parent pathway: Defects of contact activation system and kallikrein-kinin system

The reciprocal activation is initiated when zymogen factor XII (F12 or FXII) binds to a negatively charged surface, which induces FXII autoactivation. Activated FXII (FXIIa) converts prekallikrein (PK) to kallikrein, which proteolytically liberates bradykinin from high molecular weight kininogen (HK) (Renne T 2012; Renne T et al. 2012; Maas C et al. 2011). Kallikrein also activates FXII to produce more FXIIa (initially). FXIIa and kallikrein reciprocally activate their zymogens and thus generate a positive feedback loop. In the presence of sufficient amounts of active enzyme, FXIIa also generates active factor XI (FXIa) to potentiate the intrinsic coagulation pathway. All of these enzymatic steps are normally inhibited by C1-esterase inhibitor (C1-INH, encoded by the SERPING1 gene).
Binding of the proinflammatory peptide hormone bradykinin to the bradykinin B2 receptor (B2R) activates various proinflammatory signaling pathways that increase vascular permeability and fluid efflux. An excessive formation of bradykinin due to uncontrolled activation of the coagulation factor XII (FXII)-dependent kallikrein-kinin system causes increased vascular permeability at the level of the postcapillary venule and results in hereditary angioedema (HAE) (Bossi F et al. 2009; Kaplan AP 2010; Suffritti C et al. 2014: Zuraw BL & Christiansen SC 2016). HAE is a rare life-threatening inherited edema disorder that is characterized by recurrent episodes of localized edema of the skin or of the mucosa of the gastrointestinal tract or upper airway. Angioedema initiated by bradykinin is usually associated with SERPING1 (C1-INH) deficiency. Thus, a major role of SERPING1 (C1-INH) is to prevent the development of excessive vascular permeability. More rarely, HAE occurs in individuals with normal SERPING1 activity, linked to mutations in other proteins, including FXII, plasminogen, and angiopoietin (Magerl M et al. 2017; Zuraw BL 2018; Ivanov I et al. 2019). Patients with HAE are heterozygous for deficiency of SERPING1.The disease, therefore, has an autosomal dominant inheritance and may result from lack of expression of SERPING1 from one allele (type 1 HAE) or from expression of a nonfunctional SERPING1 protein (type 2 HAE). This classification has however been challenged by observations of intermediary HAE types, that can arise, when small amounts of dysfunctional SERPING1 is present in the blood stream (Eldering E et al. 1995; Verpy E et al. 1995; Madsen DE et al. 2014).
PMID: 24552232, 2563376, 21805443, 29410040, 8798678, 7814636, 21858560, 28687110, 29753808, 27459852, 30591525, 1451784, 22993391, 29920929, 7852321, 25369003, 30398465, 19796797, 20889195, 29343682, 8529136